# DUOX1
Type: protein
Organism: Homo sapiens
Identifier: Q9NRD9
Protein name: Dual oxidase 1

Curated causal relations that act on it:
1. PRKACA (cAMP-dependent protein kinase catalytic subunit alpha) up-regulates DUOX1 by phosphorylation at Ser955 (KDLCRRAsYISQDMI), Ser1217 (SHHFRRRsFRGFWLT).
  Evidence (PMID 19144650; Homo sapiens): We analyzed the duox1 phosphorylation state with an anti-rxx(ps/pt) antibody that could potentially recognize phosphorylation on ser955 and ser1217 but not on thr1007. duox1 but not duox2 activity is stimulated by forskolin (ec50 = 0.1 _m) via protein kinase a-mediated duox1 phosphorylation on serine 955. duox1 is positively regulated by the camp-dependent protein kinase a (pka)6 cascade